Curated chemical-gene interactions, Comparative Toxicogenomics Database
Organism: Homo sapiens

The compound results in increased expression of mRNA:
- BAX, CASP3 (PMID 21901545)

The compound results in increased expression of protein:
- BAX (PMID 21901545)

The compound results in decreased expression of mRNA:
- BCL2 (PMID 21901545)

The compound results in decreased expression of protein:
- BCL2 (PMID 21901545)

The compound results in increased expression of protein alternative form:
- CASP3 (PMID 21901545)

Interactions in context:
- the compound promotes the reaction [VIM protein binds to VIM protein] (PMID 6361548)

Effects on cell and tissue processes:
- the compound results in increased positive regulation of intermediate filament polymerization, in Skin, Fibroblasts, Cells, Cultured (PMID 6361548)

Compound: 2,5-hexanedione (MeSH C011269)
